iCstrKCNa01FB23 (BioModels MODEL2304270005): Tropane, piperidine and pyridine alkaloid biosynthesis
Organism: Corynebacterium striatum
1 reaction and 1 gene.

reaction | equation | compartment | EC | gene rule | PMID
PHETA1: Phenylalanine transaminase | 2-Oxoglutarate + L-Phenylalanine <-> L-Glutamate + Phenylpyruvate | cytosol | 2.6.1.9 | WP_086891642 | -